Butorphanol
Homo sapiens, Comparative Toxicogenomics Database, MeSH D002077

Butorphanol affects the activity of protein:
- OPRM1 (PMID 17909753)

Butorphanol results in increased activity of protein:
- OPRM1 (PMID 32734307)

Butorphanol affects the localization of protein:
- PRKCD (PMID 29669290)

Effects on cell and tissue processes:
- [bisphenol F affects metabolic process] which affects the abundance of Butorphanol, in Colon (PMID 34774955)
- Butorphanol results in increased positive regulation of urine volume, in Urine (PMID 17909753)
- Naltrexone promotes the reaction [Butorphanol results in increased positive regulation of urine volume], in Urine (PMID 17909753)
